MRPS18A: innate immunity interactions
Curated in InnateDB. Organism: Homo sapiens.

- APP physically associates with MRPS18A (physical association). protein array, PMID 21832049